7Z-3-oxo-hexadec-7-enoyl-ACPs (cpd36790) in ModelSEED biochemistry

formula C27H46N2O9PRS, charge -2; SMILES *[NH2+][C@@H](COP(=O)([O-])OCC(C)(C)[C@@H](O)C(=O)NCCC(=O)NCCSC(=O)CC(=O)CCC/C=C\CCCCCCCC)C(*)=O

Synonyms: a (7Z)-3-oxo-hexadec-7-enoyl-[acp]

MetaCyc 7Z-3-oxo-hexadec-7-enoyl-ACPs

Formed in:
- NADP + 3R-7Z-3-hydroxy-hexadec-7-enoyl-ACPs <=> NADPH + H+ + 7Z-3-oxo-hexadec-7-enoyl-ACPs (rxn42301)
- Malonyl-acyl-carrierprotein- + 5Z-tetradec-5-enoyl-ACPs <=> CO2 + 5 H+ + ACP + 7Z-3-oxo-hexadec-7-enoyl-ACPs (rxn48123)